# TMEM127
Organism: Homo sapiens
Identifier: O75204
Protein name: Transmembrane protein 127

Regulation collected from pathway and interaction resources:
hsa-miR-23b-5p targets the mRNA of TMEM127 [miRTarBase; PMID 35941331]

Intercellular roles and location: intracellular, plasma membrane, transmembrane